Reaction: 5,6-dimethylbenzimidazole = riboflavin
Not balanced or not checked.
Compounds:
- 5,6-dimethylbenzimidazole (MNXM1531; chebi:15890), C9H10N2, charge 0, SMILES CC1=C(C)C=C2NC=NC2=C1
- riboflavin (MNXM270; chebi:57986), C17H19N4O6, charge -1, SMILES CC1=C(C)C=C2C(=C1)N=C1C(=O)[N-]C(=O)N=C1N2C[C@H](O)[C@H](O)[C@H](O)CO

The same reaction in each source database:
- BiGG: 5,6-Dimethylbenzimidazole = Riboflavin C17H20N4O6
- KEGG: Dimethylbenzimidazole <=> Riboflavin
- ModelSEED: Dimethylbenzimidazole = Riboflavin

Names: DMB synthase; R01734; Nicotinate-nucleotide:dimethylbenzimidazole; phospho-D-ribosyltransferase

Source identifiers: BiGG DMBZIDS, KEGG R01734, ModelSEED rxn01272
MetaNetX MNXR97515
